Regulon: GlnR regulon
Organism: Streptococcus dysgalactiae subsp. equisimilis GGS_124
Source: RegPrecise 3
Regulator type: Transcription factor
Regulation mode: repressor
Size: 4 genes in 2 operons
Method: comparative genomics reconstruction; positions are relative to the first gene's start codon
Biological process: Nitrogen assimilation
Effector: Phosphorylated NtrB, signal histidine kinase
Regulator family: MerR
Regulator locus tag: SDEG_1932
Regulog: GlnR - Streptococcaceae

Regulated operons:
Operon glnR-glnA
  Site: ATGTTAGATAATATGACAT at -77 (score 6.1)
  glnR (SDEG_1932): Nitrogen metabolism transcriptional regulator GlnR, MerR family
  glnA (SDEG_1931): Glutamine synthetase type I (EC 6.3.1.2)
Operon glnP-glnQ
  Site: ATGTTAGGTTTTATGACAT at -97 (score 5.8)
  glnP (SDEG_1312): Glutamine ABC transporter, permease and substrate-binding protein
  glnQ (SDEG_1313): Glutamine ABC transporter, ATP-binding protein
